Possible Homo sapiens genes, matched automatically to the figure's text: IFNAR1, LDLR, CD81, JAK1, TYK2, SOCS1, SOCS3, CLDN1, TRAF3, TLR3, TBK1, IRF3, IRF7, CXCL10, MAVS

Caption: (A) LDL receptors (LDLRs) on the basolateral hepatocyte surface, SR-BI, CD81, and tight-junction proteins CLDN-1 (claudin-1) and OCLN (occludin) are essential for HCV uptake (). Intracellular HCV recognition occurs through dsRNA sensors such as RIG-I and TLR-3. MAMs function as the central scaffold that coordinates MAVS-dependent signaling of the RIG-I pathway between mitochondria and peroxisomes (). MAVS interacts with the essential adapter protein TRAF3 to further recruit downstream kinases; activation of the kinases IKK-ε and TANK-binding kinase 1 (TBK1), which phosphorylate the transcription factors IRF-3 and IRF-7 (), and binding to NF-κB lead to the induction of antiviral and immunomodulatory genes, including types I and III IFNs, as well as chemokines and proinflammatory cytokines that function in parallel with IFNs to mediate the response to HCV (). (B) Binding of type I IFNs to the IFN-α/β receptors (IFN-αR1 and -2) and type III IFNs (IFN-λ) to the heterodimeric IL-28Ra/IL-10Rβ receptor () results in activation of the JAK/STAT pathway, conferring stable association with IRF-9. The resulting IFN-stimulated gene factor 3 (ISGF3) transcription factor complex localizes to the hepatocyte nucleus, where it binds to the ISREs within the promoter/enhancer region of hundreds of ISGs (). Autocrine and paracrine signaling in neighboring cells results in anti-HCV amplification loops (including IRF-7, which binds to IFN promoters). HCV core protein subverts immunity by the induction of suppressors of cytokine signaling (SOCS1/SOCS3) and by impairing the binding of ISGF3 to nuclear IFN ISREs (). See text for details.
Paper: Emerging concepts in immunity to hepatitis C virus infection. Hugo R. Rosen. J Clin Invest. 2013 Oct 1;123(10):4121-4130. PMC3784533, Figure 1
Pathway figure: Emerging concepts in immunity to hepatitis C virus infection
